One subsystem of Koduru2022 - Lactobacillus casei BL23 (BioModels MODEL2210190002), a genome-scale metabolic model of Lacticaseibacillus casei BL23: 18 reactions and 14 genes.

- N6-Acetyl-LL-2,6-diaminoheptanedioate + H2O + H+ => LL-2,6-Diaminoheptanedioate + Acetate in the cytoplasm. acetyl-diaminopimelate deacetylase (EC 3.5.1.47), encoded by COBRAProtein66.
- LL-2,6-Diaminoheptanedioate <=> meso-2,6-Diaminoheptanedioate in the cytoplasm. diaminopimelate epimerase (EC 5.1.1.7), encoded by COBRAProtein165.
- meso-2,6-Diaminoheptanedioate + H+ => CO2 + L-Lysine in the cytoplasm. diaminopimelate decarboxylase (EC 4.1.1.20), encoded by COBRAProtein164.
- meso-2,6-Diaminoheptanedioate + ATP + UDP-N-acetylmuramoyl-L-alanyl-D-glutamate => ADP + H+ + Phosphate + UDP-N-acetylmuramoyl-L-alanyl-D-gamma-glutamyl-meso-2,6-diaminopimelate in the cytoplasm. UDP-N-acetylmuramoyl-L-alanyl-D-glutamyl-meso-2,6-diaminopimelate synthetase (EC 6.3.2.13), encoded by COBRAProtein515.
- H2O + N6-Acetyl-LL-2,6-diaminoheptanedioate <=> LL-2,6-Diaminoheptanedioate + Acetate in the cytoplasm. N6 Acetyl LL 2 6 diaminoheptanedioate amidohydrolase (EC 3.5.1.47), encoded by COBRAProtein66.
- 2-Oxoglutarate + N6-Acetyl-LL-2,6-diaminoheptanedioate + H+ <=> N-Acetyl-L-2-amino-6-oxopimelate + L-Glutamate in the cytoplasm. acetyldiaminopimelate transaminase (EC 1.7.1.7), encoded by COBRAProtein73.
- Acetyl-CoA + H2O + 2,3,4,5-Tetrahydrodipicolinate <=> N-Acetyl-L-2-amino-6-oxopimelate + Coenzyme A in the cytoplasm. apolipoprotein N-acyl transferase (EC 2.3.1.89), encoded by COBRAProtein93.
- 2-Oxoglutarate + N6-Acetyl-LL-2,6-diaminoheptanedioate <=> L-Glutamate + N-Acetyl-L-2-amino-6-oxopimelate in the cytoplasm. E N-acetyl-L,L-diaminopimelate aminotransferase (EC 2.6.1.-), encoded by COBRAProtein37.
- Acetyl-CoA + H2O + 2,3,4,5-Tetrahydrodipicolinate <=> Coenzyme A + N-Acetyl-L-2-amino-6-oxopimelate in the cytoplasm. Acetyl CoA L 2 3 4 5 tetrahydrodipicolinate N2 acetyltransferase (EC 2.3.1.89), encoded by COBRAProtein93.
- L-Aspartate + ATP <=> 4-Phospho-L-aspartate + ADP in the cytoplasm. aspartate kinase (EC 2.7.2.4), encoded by COBRAProtein105 or COBRAProtein104.
- L-Aspartate 4-semialdehyde + Nicotinamide adenine dinucleotide phosphate + Phosphate <=> 4-Phospho-L-aspartate + H+ + Nicotinamide adenine dinucleotide phosphate - reduced in the cytoplasm. aspartate-semialdehyde dehydrogenase (EC 1.2.1.11), encoded by COBRAProtein98.
- H2O + N-Succinyl-LL-2,6-diaminoheptanedioate => LL-2,6-Diaminoheptanedioate + Succinate in the cytoplasm. succinyl-diaminopimelate desuccinylase (EC 3.5.1.18), encoded by COBRAProtein490.
- 2,3-Dihydrodipicolinate + H+ + Nicotinamide adenine dinucleotide - reduced <=> Nicotinamide adenine dinucleotide + 2,3,4,5-Tetrahydrodipicolinate in the cytoplasm. 2,3,4,5-Tetrahydrodipicolinate:NAD+ oxidoreductase (EC 1.17.1.8), encoded by COBRAProtein172.
- H2O + Succinyl-CoA + 2,3,4,5-Tetrahydrodipicolinate => Coenzyme A + N-Succinyl-2-L-amino-6-oxoheptanedioate in the cytoplasm. tetrahydropicolinate succinylase (EC 2.3.1.117), encoded by COBRAProtein93.
- 2,3-Dihydrodipicolinate + H+ + Nicotinamide adenine dinucleotide phosphate - reduced => Nicotinamide adenine dinucleotide phosphate + 2,3,4,5-Tetrahydrodipicolinate in the cytoplasm. dihydrodipicolinate reductase (NADPH) (EC 1.3.1.26), encoded by COBRAProtein172.
- L-Aspartate 4-semialdehyde + Pyruvate => 2,3-Dihydrodipicolinate + 2 H2O + H+ in the cytoplasm. dihydrodipicolinate synthase (EC 4.2.1.52), encoded by COBRAProtein173.
- L-Homoserine + Nicotinamide adenine dinucleotide phosphate <=> L-Aspartate 4-semialdehyde + H+ + Nicotinamide adenine dinucleotide phosphate - reduced in the cytoplasm. homoserine dehydrogenase (NADPH) (EC 1.1.1.3), encoded by COBRAProtein323.
- L-Aspartate 4-semialdehyde + H+ + Nicotinamide adenine dinucleotide - reduced => L-Homoserine + Nicotinamide adenine dinucleotide in the cytoplasm. homoserine dehydrogenase (NADH) (EC 1.1.1.3), encoded by COBRAProtein323.

Subsystem: Lysine biosynthesis